Regulated entity: AGAP2
Type: protein
Organism: Homo sapiens
Identifier: Q99490
Protein name: Arf-GAP with GTPase, ANK repeat and PH domain-containing protein 2

Curated causal relations that act on it:
AKT (protein family: AKT1, AKT2, AKT3) up-regulates AGAP2 by phosphorylation at Ser985 (THLSRVRsLDLDDWP).
  Evidence (PMID 19176382; Homo sapiens, prostate gland cancer cell): In addition, we have found that activated akt can bind and phosphorylate ggap2 at serine 629, which enhances gtp binding by ggap2.

AKT1 (RAC-alpha serine/threonine-protein kinase) up-regulates AGAP2 by phosphorylation at Ser985 (THLSRVRsLDLDDWP).
  Evidence (PMID 19176382; Homo sapiens, prostate gland cancer cell): In addition, we have found that activated akt can bind and phosphorylate ggap2 at serine 629, which enhances gtp binding by ggap2.

CDK5 (Cyclin-dependent kinase 5) up-regulates AGAP2 by phosphorylation at Ser279 (KSKTLDNsDLHPGPP).
  Evidence (PMID 18487454; Homo sapiens, neuron, glioblastoma cell): Here, we demonstrate that cyclin dependent kinase 5 (cdk5), a protein known to function mainly in postmitotic neurons, directly phosphorylates pike-a at ser-279 in its gtpase domain in glioblastoma cells. This phosphorylation event stimulates pike-a gtpase activity and the activity of its downstream effector akt.

FYN (Tyrosine-protein kinase Fyn) up-regulates AGAP2 by phosphorylation at Tyr1130 (QGRTALFyARQAGSQ), Tyr1038 (ESWIRAKyEQLLFLA).
  Evidence (PMID 16841086; Homo sapiens): We demonstrate that fyn is essential for phosphorylating pike-a and protects it from apoptotic cleavage. Active but not kinase-dead fyn interacts with pike-a and phosphorylates it on both y682 and y774 residues. Tyrosine phosphorylation in pike-a is required for its association with active fyn but not for akt. Mutation of d into a in pike-a protects it from caspase cleavage and promotes cell survival.